# CadR-PbrR regulon

Organism: Marinobacter sp. ELB17
Source: RegPrecise 3
Regulator type: Transcription factor
Regulation mode: activator
Size: 1 genes in 1 operons
Method: comparative genomics reconstruction; positions are relative to the first gene's start codon

Regulated operons:
- czcD. Site: ACCCTGTAGCTACTACAGGGT at -57 (score 6.6). Genes: czcD (MELB17_04522): Co/Zn/Cd efflux protein.

Biological process: Lead resistance; Cadmium resistance
Effector: Lead ion, (Pb2+); Cadmium, ion (Cd2+)
Regulator family: MerR
Regulator locus tag: MELB17_04527
Regulog: CadR-PbrR - Oceanospirillales/Alteromonadales
